EC 2.1.2.9: methionyl-tRNA formyltransferase (BRENDA) (part 2 of 3)
Reaction: 10-formyltetrahydrofolate + L-methionyl-tRNAfMet = tetrahydrofolate + N-formylmethionyl-tRNAfMet

Protein in Bos taurus: studied in [Takeuchi 1998, Takeuchi 2001]
Natural substrates and products in Bos taurus: translational initiation in mitochondria [Takeuchi 1998, Takeuchi 2001]
Substrates and products in Bos taurus: 10-formyltetrahydrofolate + bovine mitochondrial L-methionyl-tRNA <=> tetrahydrofolate + bovine mitochondrial N-formylmethionyl-tRNA [Takeuchi 1998]; 10-formyltetrahydrofolate + E. coli L-methionyl-tRNAfMet <=> tetrahydrofolate + E. coli N-formylmethionyl-tRNAfMet [Takeuchi 1998, Takeuchi 2001]; 10-formyltetrahydrofolate + E. coli L-methionyl-tRNAmMet <=> tetrahydrofolate + E. coli N-formylmethionyl-tRNAmMet [Takeuchi 1998, Takeuchi 2001]; 10-formyltetrahydrofolate + L-methionyl-tRNAfMet + H2O -> tetrahydrofolate + N-formylmethionyl-tRNAfMet (formylates bovine mitochondrial and E. coli initiator Met-tRNA with equal efficiency, formylates E. coli elongator Met-tRNA at a lower rate) [Takeuchi 1998, Takeuchi 2001]; 10-formyltetrahydrofolate + L-methionyl-tRNAfMet + H2O -> tetrahydrofolate + N-formylmethionyl-tRNAfMet (formylates methionyl-tRNAfMet from E. coli) [Takeuchi 1998]; 10-formyltetrahydrofolate + L-methionyl-tRNAfMet + H2O -> tetrahydrofolate + N-formylmethionyl-tRNAfMet (broader substrate specificity than that of E. coli enzyme) [Takeuchi 1998, Takeuchi 2001]; 10-formyltetrahydrofolate + E. coli L-isoleucyl-tRNAfMet <=> tetrahydrofolate + E. coli N-formylisoleucyl-tRNAfMet [Takeuchi 2001]; 10-formyltetrahydrofolate + E. coli L-methionyl-tRNA1Val(CAU) <=> tetrahydrofolate + E. coli N-formylisoleucyl-tRNA1Val(CAU) [Takeuchi 2001]; 10-formyltetrahydrofolate + E. coli L-methionyl-tRNAfMet <=> tetrahydrofolate + N-formylmethionyl-tRNAfMet [Takeuchi 2001]; 10-formyltetrahydrofolate + E. coli L-methionyl-tRNAmMet <=> tetrahydrofolate + N-formylmethionyl-tRNAmMet [Takeuchi 2001]; 10-formyltetrahydrofolate + E. coli L-valyl-tRNAfMet <=> tetrahydrofolate + E. coli N-formylvalyl-tRNAfMet [Takeuchi 2001]; 10-formyltetrahydrofolate + isoleucyl-tRNAfMet + H2O -> tetrahydrofolate + N-formylisoleucyl-tRNAfMet (mischarged E. coli tRNAfMet) [Takeuchi 2001]; 10-formyltetrahydrofolate + isoleucyl-tRNAfMet + H2O -> tetrahydrofolate + N-formylisoleucyl-tRNAfMet (less efficient than with methionyl-tRNAfMet) [Takeuchi 2001]; 10-formyltetrahydrofolate + L-methionyl-tRNAfMet + H2O -> tetrahydrofolate + N-formylmethionyl-tRNAfMet (enzyme preferentially recognizes the methionyl moiety of its tRNA substrate, small importance of the tRNA acceptor stem for recognition, E. coli tRNA mutants as substrates) [Takeuchi 2001]; 10-formyltetrahydrofolate + L-methionyl-tRNAfMet + H2O -> tetrahydrofolate + N-formylmethionyl-tRNAfMet (recognition mechanism of methionyl-tRNAfMet) [Takeuchi 2001]
Substrates and products in Bos taurus: 10-formyltetrahydrofolate + methionyl-tRNA1Val(CAU) + H2O -> tetrahydrofolate + N-formylmethionyl-tRNA1Val(CAU) (mischarged E. coli tRNA1Val(CAU), less efficient than with methionyl-tRNAfMet) [Takeuchi 2001]; 10-formyltetrahydrofolate + methionyl-tRNAmMet + H2O -> tetrahydrofolate + N-formylmethionyl-tRNAmMet (E. coli elongator Met-tRNAmMet, less efficient than with methionyl-tRNAfMet) [Takeuchi 2001]; 10-formyltetrahydrofolate + valyl-tRNAfMet + H2O -> tetrahydrofolate + N-formylvalyl-tRNAfMet (mischarged E. coli tRNAfMet) [Takeuchi 2001]; 10-formyltetrahydrofolate + valyl-tRNAfMet + H2O -> tetrahydrofolate + N-formylvalyl-tRNAfMet (less efficiency than with methionyl-tRNAfMet) [Takeuchi 2001]; no formylation of Val-tRNA1Met [Takeuchi 2001]
KM in Bos taurus: 0.00004 mM for bovine mitochondrial L-methionyl-tRNA [Takeuchi 1998]; 0.000097 mM for E. coli L-methionyl-tRNAmMet [Takeuchi 1998]; 0.0001 mM for E. coli L-methionyl-tRNAfMet [Takeuchi 1998]; kinetic parameters of the formylation of various mutant methionyl-tRNAs [Takeuchi 2001]; 0.0003 mM for E. coli L-isoleucyl-tRNAfMet [Takeuchi 2001]; 0.0005 mM for E. coli L-methionyl-tRNAfMet [Takeuchi 2001]; 0.0014 mM for E. coli L-valyl-tRNAfMet [Takeuchi 2001]; 0.01 mM for E. coli L-methionyl-tRNAmMet (above) [Takeuchi 2001]; 0.01 mM for E. coli L-methionyl-tRNA1Val(CAU) (above) [Takeuchi 2001]
kcat in Bos taurus: kinetic parameters of the formylation of various mutant methionyl-tRNAs [Takeuchi 2001]; 0.03 s-1 for E. coli L-methionyl-tRNA1Val(CAU) (above) [Takeuchi 2001]; 0.04 s-1 for E. coli L-methionyl-tRNAmMet (above) [Takeuchi 2001]; 0.93 s-1 for E. coli L-methionyl-tRNAfMet [Takeuchi 2001]
Localisation in Bos taurus: mitochondrion [Takeuchi 1998, Takeuchi 2001]
Source tissue in Bos taurus: liver [Takeuchi 2001]
Subunits in Bos taurus: x * 40000, SDS-PAGE [Takeuchi 1998]
Molecular weight in Bos taurus: 40000 Da (x * 40000, SDS-PAGE) [Takeuchi 1998]
Cloning in Bos taurus: gene encoding mitochondrial enzyme is cloned and expressed in Escherichia coli BL21(DE3) as His-tagged enzyme [Takeuchi 1998, Takeuchi 2001]
Purification in Bos taurus: purification of His-tagged recombinant enzyme, expressed in Escherichia coli BL21(DE3) [Takeuchi 1998, Takeuchi 2001]

Protein in Euglena gracilis: studied in [Crosti 1977, Gambini 1980]
Natural substrates and products in Euglena gracilis: 10-formyltetrahydrofolate + L-methionyl-tRNAfMet + H2O -> tetrahydrofolate + N-formylmethionyl-tRNAfMet (involved in initiation of protein synthesis in chloroplasts, other mechanism than in cytoplasm of eukaryotes) [Crosti 1977]
Substrates and products in Euglena gracilis: 10-formyltetrahydrofolate + L-methionyl-tRNAfMet + H2O -> tetrahydrofolate + N-formylmethionyl-tRNAfMet (formylates methionyl-tRNAfMet from Euglena gracilis or yeast) [Crosti 1977]; 10-formyltetrahydrofolate + L-methionyl-tRNAfMet + H2O -> tetrahydrofolate + N-formylmethionyl-tRNAfMet (formylates methionyl-tRNAfMet from E. coli) [Crosti 1977]; 10-formyltetrahydrofolate + L-methionyl-tRNAfMet + H2O -> tetrahydrofolate + N-formylmethionyl-tRNAfMet (high specificity for initiator tRNAMet, strong positive cooperativity for Met-tRNAfMet and N10-formyltetrahydrofolate) [Crosti 1977, Gambini 1980]
Cofactors in Euglena gracilis: 10-formyltetrahydrofolate [Crosti 1977, Gambini 1980]; tetrahydrofolate [Crosti 1977, Gambini 1980]
Metals and ions in Euglena gracilis: K+ (partial requirement, in presence of 8 mM Mg2+ optimum concentration is 20 mM) [Crosti 1977]; Mg2+ (partial requirement, optimum concentration is 8 mM, 3fold increased activity) [Crosti 1977]; Na+ (activates, can partially replace Mg2+) [Crosti 1977]; NH4+ (activates, can partially replace Mg2+) [Crosti 1977]; spermine (activates, can partially replace Mg2+) [Crosti 1977]
Inhibitors (-) in Euglena gracilis: 10-Formylaminopterin (0.01 mM: 38% inhibition, 0.1 mM: 62% inhibition, competitive) [Gambini 1980]; 10-formylpteroylglutamic acid (0.1 mM: 31% inhibition, 1 mM: 52% inhibition, competitive) [Gambini 1980]; 5,10-methylenetetrahydrofolate [Gambini 1980]; 5-formyltetrahydrofolate (competitive inhibition) [Gambini 1980]; 5-methyltetrahydrofolate (most effective, non-competitive inhibitor) [Gambini 1980]; aminopterin (1 mM: 26% inhibition, competitive inhibition) [Gambini 1980]; methotrexate (0.01 mM: 30% inhibition, 0.1 mM, 52% inhibition, competitive) [Gambini 1980]; inhibition studies, not inhibited by trimethoprim; not inhibited by folic acid [Gambini 1980]; reduced aminopterin (1 mM, 34% inhibition, competitive inhibition) [Gambini 1980]; tetrahydrofolate (competitive, multisite inhibition) [Gambini 1980]
Ki in Euglena gracilis: 0.0002 mM for tetrahydrofolate [Gambini 1980]; 0.003 mM for 5-methyltetrahydrofolate [Gambini 1980]; 0.045 mM for 5-formyltetrahydrofolate [Gambini 1980]
KM in Euglena gracilis: kinetics [Crosti 1977]
Specific activity in Euglena gracilis: 0.013 µmol/min/mg [Crosti 1977]
Localisation in Euglena gracilis: chloroplast [Crosti 1977, Gambini 1980]
Molecular weight in Euglena gracilis: 38000 Da (gel filtration) [Crosti 1977]
Temperature optimum in Euglena gracilis: 30 °C (assay at) [Crosti 1977]
Purification in Euglena gracilis: 1000fold purification from autotrophic cells, 650fold from chloroplasts [Crosti 1977]

Protein in Enterococcus faecalis: studied in [Samuel 1974]
Natural substrates and products in Enterococcus faecalis: 10-formyltetrahydrofolate + L-methionyl-tRNAfMet + H2O -> tetrahydrofolate + N-formylmethionyl-tRNAfMet (involved in initiation of protein biosynthesis) [Samuel 1974]
Substrates and products in Enterococcus faecalis: 10-formyltetrahydrofolate + L-methionyl-tRNAfMet <=> tetrahydrofolate + N-formylmethionyl-tRNAfMet [Samuel 1974]; 10-formyltetrahydrofolate + L-methionyl-tRNAfMet + H2O -> tetrahydrofolate + N-formylmethionyl-tRNAfMet (10-formyltetrahydropteroyltriglutamate or 10-formyltetrahydrofolate can also act as donor) [Samuel 1974]; 10-formyltetrahydrofolate + L-methionyl-tRNAfMet + H2O -> tetrahydrofolate + N-formylmethionyl-tRNAfMet (specificity is restricted to methionyl-tRNAfMet) [Samuel 1974]; 10-formyltetrahydropteroyltriglutamate + L-methionyl-tRNAfMet + H2O -> tetrahydropteroyltriglutamate + N-formylmethionyl-tRNAfMet (10-formyltetrahydropteroyltriglutamate or 10-formyltetrahydrofolate can act as donor) [Samuel 1974]; no formylation of methionyl-tRNAmMet [Samuel 1974]; ATP plus L-methionine and either tRNAmMet or tRNAfMet cannot replace methionyl-tRNAfMet [Samuel 1974]
Cofactors in Enterococcus faecalis: 10-formyltetrahydrofolate [Samuel 1974]; no cofactors: ribonucleotide mono- or triphosphates [Samuel 1974]; tetrahydrofolate [Samuel 1974]
Metals and ions in Enterococcus faecalis: Mg2+ (requirement) [Samuel 1974]; Mg2+ (optimal concentration: 30 mM) [Samuel 1974]
Activators (+) in Enterococcus faecalis: not stimulated by ATP or GTP [Samuel 1974]
Inhibitors (-) in Enterococcus faecalis: not inhibited by folic acid; not inhibited by pteroic acid, aminopterin, methionyl-tRNAmMet and uncharged tRNAmMet [Samuel 1974]; tetrahydrofolate (competitive inhibition) [Samuel 1974]; tRNAfMet (tRNAfMet from Streptococcus faecalis or E. coli K12, strong inhibition) [Samuel 1974]
Ki in Enterococcus faecalis: 0.00018-0.00057 mM for tRNAfMet [Samuel 1974]; 0.024 mM for tetrahydrofolate [Samuel 1974]
KM in Enterococcus faecalis: 0.00072-0.0009 mM for L-methionyl-tRNAfMet [Samuel 1974]; 0.006-0.007 mM for 10-formyltetrahydrofolate [Samuel 1974]; 0.011-0.016 mM for 10-formyltetrahydropteroyltriglutamate [Samuel 1974]
Specific activity in Enterococcus faecalis: 0.64-0.73 µmol/min/mg [Samuel 1974]
Localisation in Enterococcus faecalis: cytoplasm [Samuel 1974]
Molecular weight in Enterococcus faecalis: 29900 Da (sucrose density gradient centrifugation) [Samuel 1974]
pH optimum in Enterococcus faecalis: 7 (about) [Samuel 1974]
Temperature optimum in Enterococcus faecalis: 30 °C (assay at) [Samuel 1974]
Purification in Enterococcus faecalis: 100-300fold, partial purification [Samuel 1974]

Protein in Haemophilus influenzae: studied in [Newton 1999a]
Substrates and products in Haemophilus influenzae: 10-formyltetrahydrofolate + E. coli L-methionyl-tRNAfMet <=> tetrahydrofolate + N-formylmethionyl-tRNAfMet [Newton 1999a]; 10-formyltetrahydrofolate + E.coli L-methionyl-tRNAfMet <=> tetrahydrofolate + E.coli N-formylmethionyl-tRNAfMet [Newton 1999a]; 10-formyltetrahydrofolate + L-methionyl-tRNAfMet + H2O -> tetrahydrofolate + N-formylmethionyl-tRNAfMet (formylates methionyl-tRNAfMet from E. coli) [Newton 1999a]; 10-formyltetrahydrofolate + L-methionyl-tRNAfMet + H2O -> tetrahydrofolate + N-formylmethionyl-tRNAfMet (Asn-107, His-109 and Asp-145 are catalytic residues, Arg-41 is involved in tRNA recognition) [Newton 1999a]
KM in Haemophilus influenzae: values for several mutant enzymes [Newton 1999a]; 0.00112 mM for E.coli L-methionyl-tRNAfMet [Newton 1999a]
kcat in Haemophilus influenzae: values for several mutant enzymes [Newton 1999a]; 11.3 s-1 for E. coli L-methionyl-tRNAfMet [Newton 1999a]
Specific activity in Haemophilus influenzae: 1.23 µmol/min/mg [Newton 1999a]
Variants in Haemophilus influenzae: D145A (mutant enzyme with drastically reduced activity) [Newton 1999a]; D145E (mutant enzyme with 881fold reduced formylation rate, kinetic parameters) [Newton 1999a]; D145N (mutant enzyme with 4031fold reduced formylation rate, kinetic parameters) [Newton 1999a]; H109A (mutant enzyme with 4677fold reduced formylation rate, kinetic parameters) [Newton 1999a]; H109K (inactive mutant enzyme) [Newton 1999a]; H109R (mutant enzyme with 7172fold reduced formylation rate, kinetic parameters) [Newton 1999a]; K37A (mutant enzyme with 3.5fold reduced formylation rate, kinetic parameters) [Newton 1999a]; mutations of Asp-145 and Arg-41 reduce the affinity for initiator tRNA, mutations of Asn-107 and His-109 affect catalysis but not tRNA binding [Newton 1999a]; N107A (mutant enzyme with 48fold reduced formylation rate, kinetic parameters) [Newton 1999a]; R41A (mutant enzyme with 470fold reduced formylation rate, kinetic parameters) [Newton 1999a]; R41K (mutant enzyme with 140fold reduced formylation rate, kinetic parameters) [Newton 1999a]; V31A (mutant enzyme with 1.7fold reduced formylation rate) [Newton 1999a]
Temperature optimum in Haemophilus influenzae: 37 °C (assay at) [Newton 1999a]
Cloning in Haemophilus influenzae: cloning of the fmt gene and expression of wild-type and mutant genes in Escherichia coli BL21(DE3) as His6-tagged proteins [Newton 1999a]
Purification in Haemophilus influenzae: purification of His6-tagged wild-type and mutant recombinant enzymes, expressed in Escherichia coli BL21(DE3) [Newton 1999a]

Protein in Triticum aestivum: wheat [Leis 1971]
Natural substrates and products in Triticum aestivum: 10-formyltetrahydrofolate + L-methionyl-tRNAfMet + H2O -> tetrahydrofolate + N-formylmethionyl-tRNAfMet (component of a protein chain initiating system in chloroplasts) [Leis 1971]
Substrates and products in Triticum aestivum: 10-formyltetrahydrofolate + L-methionyl-tRNAfMet + H2O -> tetrahydrofolate + N-formylmethionyl-tRNAfMet (formylates methionyl-tRNAfMet from wheat germ and leaf) [Leis 1971]; 10-formyltetrahydrofolate + L-methionyl-tRNAfMet + H2O -> tetrahydrofolate + N-formylmethionyl-tRNAfMet (formylates methionyl-tRNAfMet from E. coli) [Leis 1971]; no formylation of cytoplasmic initiating Met-tRNAi [Leis 1971]; no formylation of methionyl-tRNAmMet [Leis 1971]
Cofactors in Triticum aestivum: 10-formyltetrahydrofolate [Leis 1971]; tetrahydrofolate [Leis 1971]
Metals and ions in Triticum aestivum: K+ (activates, maximum activity at 5 mM Mg2+ and 20 mM KCl) [Leis 1971]; Mg2+ (requirement) [Leis 1971]; Mg2+ (maximum activity at 5 mM Mg2+ and 20 mM KCl) [Leis 1971]; Na+ (activates, can replace K+) [Leis 1971]; NH4+ (activates, can replace K+) [Leis 1971]
Localisation in Triticum aestivum: chloroplast [Leis 1971]
Source tissue in Triticum aestivum: germ [Leis 1971]; leaf (higher specific activity in isolated chloroplasts than in the remainder of the leaf extract) [Leis 1971]
Molecular weight in Triticum aestivum: 45000 Da (gel filtration) [Leis 1971]
pH optimum in Triticum aestivum: 7.5 [Leis 1971]
pH range in Triticum aestivum: 6.5-8 (good activity between) [Leis 1971]
Temperature optimum in Triticum aestivum: 37 °C (assay at) [Leis 1971]
Storage in Triticum aestivum: -20°C, longer than 4 months, stable [Leis 1971]
Purification in Triticum aestivum: partial [Leis 1971]

Protein in Homo sapiens: studied in [Tucker 2011, La Piana 2017]; MTFMT (Q96DP5) [Sinha 2014]
Natural substrates and products in Homo sapiens: 10-formyltetrahydrofolate + L-methionyl-tRNAfMet -> tetrahydrofolate + N-formylmethionyl-tRNAfMet [Tucker 2011, Sinha 2014, La Piana 2017]
Substrates and products in Homo sapiens: 10-formyltetrahydrofolate + L-methionyl-tRNAfMet -> tetrahydrofolate + N-formylmethionyl-tRNAfMet (human mt-tRNAMet) [Sinha 2014]
Cofactors in Homo sapiens: 10-formyltetrahydrofolate [Sinha 2014]
Metals and ions in Homo sapiens: Mg2+ (required) [Sinha 2014]
KM in Homo sapiens: Michaelis-Menten kinetics of wild-type and mutant enzymes with human mitochondrial mt-tRNAMet and with Escherichia coli tRNA2fMet, overview [Sinha 2014]
Function in Homo sapiens: malfunction (heterozygous mutations in MTFMT occur in two unrelated children presenting with Leigh syndrome and combined OXPHOS deficiency. The patient fibroblasts have dramatically reduced fMet-tRNAMet levels and an abnormal formylation profile of mitochondrially translated COX1, and patient fibroblasts exhibit severe defects in mitochondrial translation that can be rescued by exogenous expression of MTFMT. Mitochondrial tRNAMet pools are abnormal in patient fibroblasts, phenotypes, overview) [Tucker 2011]; physiological function (MTFMT is critical for efficient human mitochondrial translation) [Tucker 2011]; malfunction (mutations of conserved enzyme residues affect enzyme activity and lead to poor formylation of mitochondrial methionyl-tRNA and thereby reduced mitochondrial translation efficiency, causing Leigh syndrome) [Sinha 2014]; physiological function (N-formylation of initiator methionyl-tRNA (Met-tRNAMet) by methionyl-tRNA formyltransferase is important for translation initiation in bacteria, mitochondria, and chloroplasts) [Sinha 2014]; malfunction (enzyme mutations are associated with Leigh syndrome, early onset mitochondrial leukoencephalopathy, microcephaly, ataxia, and cardiomyopathy) [La Piana 2017]
Localisation in Homo sapiens: mitochondrion [Tucker 2011, Sinha 2014, La Piana 2017]
Variants in Homo sapiens: S125L (naturally occurring mutation, the mutant has a 653fold lower activity compared to the wild-type) [Sinha 2014]; S209L (naturally occurring mutation, the mutant has a 36fold lower activity compared to the wild-type) [Sinha 2014]; A59V (the mutation causing substantially decreased enzyme activity is associated with selective vulnerability of the visual pathway and a mild neurological phenotype of Leigh syndrome. The missense mutation destabilizes the protein) [La Piana 2017]; R181S (the mutation causes severe Leigh syndrome) [La Piana 2017]
pH optimum in Homo sapiens: 7.6 (assay at) [Sinha 2014]
Temperature optimum in Homo sapiens: 37 °C (assay at) [Sinha 2014]
Names used in Homo sapiens: mitochondrial methionyl-tRNA formyltransferase [Tucker 2011, Sinha 2014]; MTFMT [Tucker 2011, La Piana 2017]; MTF [Sinha 2014]

Protein in Escherichia coli JM109: studied in [Ramesh 1997, Li 2000]; fmt (P23882) [Gite 2000]
Natural substrates and products in Escherichia coli JM109: 10-formyltetrahydrofolate + L-methionyl-tRNAfMet + H2O -> tetrahydrofolate + N-formylmethionyl-tRNAfMet (involved in initiation of protein biosynthesis) [Ramesh 1997, Li 2000]
Substrates and products in Escherichia coli JM109: 10-formyltetrahydrofolate + L-methionyl-tRNAfMet + H2O -> tetrahydrofolate + N-formylmethionyl-tRNAfMet (recognition mechanism of methionyl-tRNAfMet) [Ramesh 1997]; 10-formyltetrahydrofolate + L-methionyl-tRNAfMet + H2O -> tetrahydrofolate + N-formylmethionyl-tRNAfMet (important role of a 16-amino acid insertion loop in enzyme for tRNA recognition) [Ramesh 1997]; mutant tRNAs as poor substrates [Ramesh 1997, Li 2000]; enzyme structure [Ramesh 1997, Li 2000, Gite 2000]; 10-formyltetrahydrofolate + L-methionyl-tRNAfMet <=> tetrahydrofolate + N-formylmethionyl-tRNAfMet [Li 2000]; 10-formyltetrahydrofolate + L-methionyl-tRNAfMet + H2O -> tetrahydrofolate + N-formylmethionyl-tRNAfMet (specificity is restricted to methionyl-tRNAfMet) [Li 2000]; 10-formyltetrahydrofolate + L-methionyl-tRNAfMet + H2O -> tetrahydrofolate + N-formylmethionyl-tRNAfMet (role of the linker region between N- and C-terminal domain) [Gite 2000]; 10-formyltetrahydrofolate + L-methionyl-tRNAfMet + H2O -> tetrahydrofolate + N-formylmethionyl-tRNAfMet (specificity determinants at the end of the acceptor stem of tRNAfMet) [Gite 2000]; 10-formyltetrahydrofolate + L-methionyl-tRNAfMet + H2O -> tetrahydrofolate + N-formylmethionyl-tRNAfMet (C-terminal region is very important for enzyme activity: basic amino acids contribute mostly toward the nonspecific binding and orientation of the tRNA 3'-end toward the catalytic site) [Gite 2000]; no formylation of methionyl-tRNAmMet [Gite 2000]

Protein in Pseudomonas aeruginosa: studied in [Newton 1999a, Newton 1999b, Caughlan 2009]
Substrates and products in Pseudomonas aeruginosa: 10-formyltetrahydrofolate + L-methionyl-tRNAfMet + H2O -> tetrahydrofolate + N-formylmethionyl-tRNAfMet (E. coli tRNAFMet) [Newton 1999b]
KM in Pseudomonas aeruginosa: 0.000086 mM for tRNAfMet (pH 7.5) [Newton 1999b]
Function in Pseudomonas aeruginosa: malfunction (slow growth of cells when methionyl-tRNA formyltransferase inactive, when enzyme inactive higher transcript titer of MexXY efflux pump) [Caughlan 2009]
Variants in Pseudomonas aeruginosa: del833 (inactivated methionyl-tRNA formyltransferase) [Caughlan 2009]; insertionally inactivated methionyl-tRNA formyltransferase in mutant CDR1 and mutant CDR2 [Caughlan 2009]
Cloning in Pseudomonas aeruginosa: fmt gene encoding enzyme is cloned [Newton 1999a]; expression in Escherichia coli [Newton 1999b]
Names used in Pseudomonas aeruginosa: FMT [Caughlan 2009]; methionyl-tRNA formyltransferase [Caughlan 2009]

Protein in Toxoplasma gondii: possesses a single gene coding for each FMT and peptide deformylase, PDF, respectively [Pino 2010]
Natural substrates and products in Toxoplasma gondii: 10-formyltetrahydrofolate + L-methionyl-tRNAfMet -> tetrahydrofolate + N-formylmethionyl-tRNAfMet [Pino 2010]
Function in Toxoplasma gondii: metabolism (formylmethionine-independent initiation of translation in apicomplexans, the requirement for an initiation by a specialized tRNA charged with formylmethionine is bypassed in the mitochondrion of these parasites, the formylated methionine used during initiation is deformylated on the nascent peptide by a peptide deformylase) [Pino 2010]; in Toxoplasma gondii the absence of mitochondrial tRNA genes is compensated for by the import of cytosolic eukaryotic tRNAs. Although all compartments require a complete set of charged tRNAs, the apicomplexan nuclear genomes do not hold sufficient aminoacyl-tRNA synthetase genes to be targeted individually to each compartment. The absence of tRNAMet formyltransferase and peptide deformylase implies that the requirement for a specialized formylmethionyl-tRNAMet for translation initiation is bypassed in the mitochondrion [Pino 2010]
Localisation in Toxoplasma gondii: apicoplast (both the methionyl-tRNA formyltransferase and peptide deformylase are localized to the apicoplast only) [Pino 2010]
Source tissue in Toxoplasma gondii: tachyzoite [Pino 2010]
Cloning in Toxoplasma gondii: possesses a single gene coding for each FMT and peptide deformylase, PDF, respectively, and both gene products are predicted to carry a bipartite targeting signal [Pino 2010]
Names used in Toxoplasma gondii: FMT [Pino 2010]; methionyl-tRNA formyltransferase [Pino 2010]

Protein in Escherichia coli K12 EM20031(F32): studied in [Blanquet 1984, Kahn 1980]
Substrates and products in Escherichia coli K12 EM20031(F32): 10-formyltetrahydrofolate + L-methionyl-tRNAfMet + H2O -> tetrahydrofolate + N-formylmethionyl-tRNAfMet (affinity of tRNAfMet for enzyme is improved by aminoacylation) [Blanquet 1984, Kahn 1980]; 10-formyltetrahydrofolate + L-methionyl-tRNAfMet + H2O -> tetrahydrofolate + N-formylmethionyl-tRNAfMet (1.1 mol 10-L-formyltetrahydrofolate is bound per mol monomeric enzyme) [Blanquet 1984, Kahn 1980]; 10-formyltetrahydrofolate + L-methionyl-tRNAfMet + H2O -> tetrahydrofolate + N-formylmethionyl-tRNAfMet (formylates methionyl-tRNAfMet from E. coli) [Blanquet 1984]; no formylation of methionyl-tRNAmMet [Blanquet 1984, Kahn 1980]; broad specificity at the level of tRNA binding, formylation of mischarged E. coli tRNAfMet [Blanquet 1984]; no formyl group donor: 5-formyltetrahydrofolate [Kahn 1980]; no formyl group donor: 5,10-methenyltetrahydrofolate [Kahn 1980]

Protein in Escherichia coli CA274: studied in [Ramesh 1997, Li 2000]
Natural substrates and products in Escherichia coli CA274: 10-formyltetrahydrofolate + L-methionyl-tRNAfMet + H2O -> tetrahydrofolate + N-formylmethionyl-tRNAfMet (involved in initiation of protein biosynthesis) [Ramesh 1997, Li 2000]
Substrates and products in Escherichia coli CA274: 10-formyltetrahydrofolate + L-methionyl-tRNAfMet + H2O -> tetrahydrofolate + N-formylmethionyl-tRNAfMet (recognition mechanism of methionyl-tRNAfMet) [Ramesh 1997]; 10-formyltetrahydrofolate + L-methionyl-tRNAfMet + H2O -> tetrahydrofolate + N-formylmethionyl-tRNAfMet (important role of a 16-amino acid insertion loop in enzyme for tRNA recognition) [Ramesh 1997]; mutant tRNAs as poor substrates [Ramesh 1997, Li 2000]; enzyme structure [Ramesh 1997, Li 2000]; 10-formyltetrahydrofolate + L-methionyl-tRNAfMet <=> tetrahydrofolate + N-formylmethionyl-tRNAfMet [Li 2000]; 10-formyltetrahydrofolate + L-methionyl-tRNAfMet + H2O -> tetrahydrofolate + N-formylmethionyl-tRNAfMet (specificity is restricted to methionyl-tRNAfMet) [Li 2000]

Protein in Staphylococcus aureus: hospital-acquired methicillin-resistant strain [Lewandowski 2013]
Natural substrates and products in Staphylococcus aureus: 10-formyltetrahydrofolate + L-methionyl-tRNAfMet -> tetrahydrofolate + N-formylmethionyl-tRNAfMet [Lewandowski 2013]
Cofactors in Staphylococcus aureus: 10-formyltetrahydrofolate [Lewandowski 2013]
Inhibitors (-) in Staphylococcus aureus: SB-734453 [Lewandowski 2013]
Function in Staphylococcus aureus: malfunction (formyl-methionyl transferase mutants demonstrate reduced virulence factor production and pathogenicity. Loss-of-function mutations in the enzyme impart pleiotropic effects that include a reduced growth rate, a nonhemolytic phenotype, and a drastic reduction in production of multiple extracellular proteins, including key virulence factors, such as alpha-hemolysin and Panton-Valentine leukocidin, that have been associated with Staphylococcus aureus pathogenicity. Consequently, Staphylococcus aureus formyl-methionyl transferase mutants are greatly attenuated in neutropenic and nonneutropenic murine pyelonephritis infection models and show very high survival rates compared with wild-type Staphylococcus aureus. FMT-null mutants have a more severe fitness cost than previously anticipated, leading to a substantial loss of pathogenicity and a restricted ability to produce an invasive infection. Lack of transformylase affects the production of additional virulence factors, with reductions in total extracellular proteins of at least 50% observed in supernatants of cultures from the different Staphylococcus aureus WCUH29 FMT mutants) [Lewandowski 2013]; physiological function (protein synthesis initiates with formyl-methionyl-tRNAi, and therefore, all newly synthesized polypeptides contain an N-formyl-methionine terminal end that, in most cases, is not retained in mature proteins) [Lewandowski 2013]
Names used in Staphylococcus aureus: FMT [Lewandowski 2013]; formyl-methionyl transferase [Lewandowski 2013]

Protein in Escherichia coli K12 MO: lot 15-290 [Giege 1973]
Natural substrates and products in Escherichia coli K12 MO: 10-formyltetrahydrofolate + L-methionyl-tRNAfMet + H2O -> tetrahydrofolate + N-formylmethionyl-tRNAfMet (involved in initiation of protein biosynthesis) [Giege 1973]
Substrates and products in Escherichia coli K12 MO: 10-formyltetrahydrofolate + L-methionyl-tRNAfMet + H2O -> tetrahydrofolate + N-formylmethionyl-tRNAfMet (formylates methionyl-tRNAfMet from E. coli) [Giege 1973]; 10-formyltetrahydrofolate + L-methionyl-tRNAfMet + H2O -> tetrahydrofolate + N-formylmethionyl-tRNAfMet (specific for methionyl-tRNAfMet, specificity depends exclusively on the nature of tRNA moiety of aminoacylated tRNAfMet) [Giege 1973]; 10-formyltetrahydrofolate + phenylalanyl-tRNAfMet + H2O -> tetrahydrofolate + N-formylphenylalanyl-tRNAfMet (mischarged E. coli tRNAfMet, reduced velocity compared to the formylation of methionyl-tRNAfMet) [Giege 1973]; 10-formyltetrahydrofolate + valyl-tRNAfMet + H2O -> tetrahydrofolate + N-formylvalyl-tRNAfMet (mischarged E. coli tRNAfMet) [Giege 1973]

References:
[Blanquet 1984] Blanquet, S.; Dessen, P.; Kahn, D. Properties and specificity of methionyl-tRNAfMet formyltransferase from Escherichia coli (1984), Methods Enzymol., 106, 141-152.
[Giege 1973] Giege, R.; Ebel, J.P.; Clarke, B.F.C. Formylation of mischarged E. coli tRNA Met f (1973), FEBS Lett., 30, 291-295.
[Kahn 1980] Kahn, D.; Fromant, M.; Fayat, G.; Dessen, P.; Blanquet, S. Methionyl-transfer-RNA transformylase from Escherichia coli. Purification and characterisation (1980), Eur. J. Biochem., 105, 489-497.
[Crosti 1977] Crosti, P.; Gambini, A.; Lucchini, G.; Bianchetti, R. Eukaryotic N10-formyl-H4folate:methionyl-tRNAf transformylase. Some properties of the Euglena gracilis enzyme (1977), Biochim. Biophys. Acta, 477, 356-370.
[Gambini 1980] Gambini, A.; Crosti, P.; Bianchetti, R. Inhibitor studies of methionyl-tRNA transformylase of Euglena gracilis (1980), Biochim. Biophys. Acta, 613, 73-78.
[Samuel 1974] Samuel, C.E.; Rabinowitz, J.C. Initiation of protein synthesis by folate-sufficient and folate-deficient Streptococcus faecalis R: Partial purification and properties of methionyl-transfer ribonucleic acid synthetase and methionyl-transfer ribonucleic acid formyltransferase (1974), J. Bacteriol., 118, 21-31.
[Leis 1971] Leis, J.P.; Keller, E.B. N-formylmethionyl-tRNA of wheat chloroplasts. Its synthesis by a wheat transformylase (1971), Biochemistry, 10, 889-894.
[Takeuchi 1998] Takeuchi, N.; Ueda, T.; Watanabe, K. Expression and characterization of bovine mitochondrial methionyl-tRNA transformylase (1998), J. Biochem., 124, 1069-1071.
[Takeuchi 2001] Takeuchi, N.; Vial, L.; Panvert, M.; Schmitt, E.; Watanabe, K.; Mechulam, Y.; Blanquet, S. Recognition of tRNAs by methionyl-tRNA transformylase from mammalian mitochondria (2001), J. Biol. Chem., 276, 20064-20068.
[Ramesh 1997] Ramesh, V.; Gite, S.; Li, Y.; RajBhandary, U.L. Suppressor mutations in Escherichia coli methionyl-tRNA formyltransferase: Role of a 16-amino acid insertion module in initiator tRNA recognition (1997), Proc. Natl. Acad. Sci. USA, 94, 13524-13529.
[Li 2000] Li, Y.; Ramesh, V.; Mangroo, D.; Taneja, C.; RajBhandary, U.L. Suppressor mutations in Escherichia coli methionyl-tRNA formyltransferase that compensate for the formylation defect of a mutant tRNA aminoacylated with lysine (2000), Biochemistry, 39, 8039-8046.
[Gite 2000] Gite, S.; Li, Y.; Ramesh, V.; RajBhandary, U.L. Escherichia coli methionyl-tRNA formyltransferase: Role of amino acids conserved in the linker region and in the C-terminal domain on the specific recognition of the initiator tRNA (2000), Biochemistry, 39, 2218-2226.
[Newton 1999a] Newton, D.T.; Mangroo, D. Mapping the active site of the Haemophilus influenzae methionyl-tRNA formyltransferase: Residues important for catalysis and tRNA binding (1999), Biochem. J., 339, 63-69.
[Newton 1999b] Newton, D.T.; Niemkiewicz, M.; Lo, R.Y.; Mangroo, D. Recognition of the initiator tRNA by the Pseudomonas aeruginosa methionyl-tRNA formyltransferase: importance of the base-base mismatch at the end of the acceptor stem (1999), FEMS Microbiol. Lett., 178, 289-298.
[Caughlan 2009] Caughlan, R.E.; Sriram, S.; Daigle, D.M.; Woods, A.L.; Buco, J.; Peterson, R.L.; Dzink-Fox, J.; Walker, S.; Dean, C.R. Fmt bypass in Pseudomonas aeruginosa causes induction of MexXY efflux pump expression (2009), Antimicrob. Agents Chemother., 53, 5015-5021.
[Tucker 2011] Tucker, E.J.; Hershman, S.G.; Koehrer, C.; Belcher-Timme, C.A.; Patel, J.; Goldberger, O.A.; Christodoulou, J.; Silberstein, J.M.; McKenzie, M.; Ryan, M.T.; Compton, A.G.; Jaffe, J.D.; Carr, S.A.; Calvo, S.E.; RajBhandary, U.L.; Thorburn, D.R.; Mootha, V.K. Mutations in MTFMT underlie a human disorder of formylation causing impaired mitochondrial translation (2011), Cell Metab., 14, 428-434.
[Pino 2010] Pino, P.; Aeby, E.; Foth, B.J.; Sheiner, L.; Soldati, T.; Schneider, A.; Soldati-Favre, D. Mitochondrial translation in absence of local tRNA aminoacylation and methionyl tRNA Met formylation in Apicomplexa (2010), Mol. Microbiol., 76, 706-718.
[Lewandowski 2013] Lewandowski, T.; Huang, J.; Fan, F.; Rogers, S.; Gentry, D.; Holland, R.; Demarsh, P.; Aubart, K.; Zalacain, M. Staphylococcus aureus formyl-methionyl transferase mutants demonstrate reduced virulence factor production and pathogenicity (2013), Antimicrob. Agents Chemother., 57, 2929-2936.
[Sinha 2014] Sinha, A.; Koehrer, C.; Weber, M.H.; Masuda, I.; Mootha, V.K.; Hou, Y.M.; RajBhandary, U.L. Biochemical characterization of pathogenic mutations in human mitochondrial methionyl-tRNA formyltransferase (2014), J. Biol. Chem., 289, 32729-32741.
[La Piana 2017] La Piana, R.; Weraarpachai, W.; Ospina, L.H.; Tetreault, M.; Majewski, J.; Majewski, J.; Bruce Pike, G.; Decarie, J.C.; Tampieri, D.; Brais, B.; Shoubridge, E.A. Identification and functional characterization of a novel MTFMT mutation associated with selective vulnerability of the visual pathway and a mild neurological phenotype (2017), Neurogenetics, 18, 97-103 .